Ddx24: innate immunity interactions
Curated in InnateDB. Organism: Mus musculus.

- Eed interacts with Ddx24 (physical association). coimmunoprecipitation, stem cell, embryo, PMID 24457600; affinity chromatography technology, PMID 24457600